Rc3h2 (MGI:MGI:2442789)
GO-CAM causal activity model. Organism: Mus musculus.

Annotated activities:
- Rc3h2 has mRNA binding [direct assay: PMID 23583643]
- Rc3h2 acts causally upstream of or within limb development [mutant phenotype: PMID 23583643]
- Rc3h2 acts causally upstream of or within T follicular helper cell differentiation [genetic interaction: PMID 23583643]
- Rc3h2 acts causally upstream of or within lymph node development [genetic interaction: PMID 23583643]
- Rc3h2 acts causally upstream of or within regulation of gene expression [direct assay: PMID 23583643]
- Rc3h2 acts causally upstream of or within post-transcriptional regulation of gene expression [direct assay: PMID 23583643]
- Rc3h2 acts causally upstream of or within post-embryonic development [mutant phenotype: PMID 23583643]
- Rc3h2 acts causally upstream of or within positive regulation of non-canonical NF-kappaB signal transduction (occurs in T cell) [direct assay: PMID 23583643]
- Rc3h2 acts causally upstream of or within lung alveolus development [mutant phenotype: PMID 23583643]
- Rc3h2 acts causally upstream of or within T cell proliferation [genetic interaction: PMID 23583643]
- Rc3h2 acts causally upstream of or within spleen development [genetic interaction: PMID 23583643]
- Rc3h2 acts causally upstream of or within B cell homeostasis [genetic interaction: PMID 23583643]
- Rc3h2 acts causally upstream of or within multicellular organism growth [mutant phenotype: PMID 23583643]
- Rc3h2 acts causally upstream of or within T cell homeostasis [genetic interaction: PMID 23583643]
- Rc3h2 has protein binding; input Edc4 [physical interaction: PMID 23583643]